MNXR204783: reaction in the MetaNetX namespace

Reaction: NADH (MNXM10) + acetyl-CoA (MNXM1104266) + (5Z,8Z,11Z,14Z)-eicosatetraenoyl-CoA (MNXM1104493) + H(+) (MNXM1) = 2,7,10,13,16-docosapentenoylcoa (MNXM1560257) + CoA (MNXM727276) + NAD(+) (MNXM8) + H2O (WATER)
Mass and charge balanced.
Compounds:
- NADH (MNXM10; chebi:57945), C21H27N7O14P2, charge -2, SMILES NC(=O)C1=CN([C@@H]2O[C@H](COP(=O)([O-])OP(=O)([O-])OC[C@H]3O[C@@H](N4C=NC5=C4N=CN=C5N)[C@H](O)[C@@H]3O)[C@@H](O)[C@H]2O)C=CC1
- acetyl-CoA (MNXM1104266; chebi:57288), C23H34N7O17P3S, charge -4, SMILES CC(=O)SCCNC(=O)CCNC(=O)[C@H](O)C(C)(C)COP(=O)([O-])OP(=O)([O-])OC[C@H]1O[C@@H](N2C=NC3=C2N=CN=C3N)[C@H](O)[C@@H]1OP(=O)([O-])[O-]
- (5Z,8Z,11Z,14Z)-eicosatetraenoyl-CoA (MNXM1104493; chebi:57368), C41H62N7O17P3S, charge -4, SMILES CCCCC/C=C\C/C=C\C/C=C\C/C=C\CCCC(=O)SCCNC(=O)CCNC(=O)[C@H](O)C(C)(C)COP(=O)([O-])OP(=O)([O-])OC[C@H]1O[C@@H](N2C=NC3=C2N=CN=C3N)[C@H](O)[C@@H]1OP(=O)([O-])[O-]
- H(+) (MNXM1; mnx:PROTON), H, charge 1, SMILES [H+]
- 2,7,10,13,16-docosapentenoylcoa (MNXM1560257; vmhM:2docopencoa), C43H64N7O17P3S, charge -4, SMILES CCCCC/C=C/C/C=C/C/C=C/C/C=C/CCC/C=C/C(=O)SCCN=C([O-])CCN=C([O-])[C@@H](O)C(C)(C)COP(=O)(O)OP(=O)(O)OC[C@@H]1O[C@H](N2C=NC3=C(N)N=CN=C32)[C@@H](O)[C@H]1OP(=O)([O-])[O-]
- CoA (MNXM727276; chebi:57287), C21H32N7O16P3S, charge -4, SMILES CC(C)(COP(=O)([O-])OP(=O)([O-])OC[C@H]1O[C@@H](N2C=NC3=C2N=CN=C3N)[C@H](O)[C@@H]1OP(=O)([O-])[O-])[C@@H](O)C(=O)NCCC(=O)NCCS
- NAD(+) (MNXM8; chebi:57540), C21H26N7O14P2, charge -1, SMILES NC(=O)C1=CC=C[N+]([C@@H]2O[C@H](COP(=O)([O-])OP(=O)([O-])OC[C@H]3O[C@@H](N4C=NC5=C4N=CN=C5N)[C@H](O)[C@@H]3O)[C@@H](O)[C@H]2O)=C1
- H2O (WATER; mnx:WATER), H2O, charge 0, SMILES [H]O[H]

The same reaction in each source database:
- VMH FAOXC225C204m: Water + Nicotinamide adenine dinucleotide + Coenzyme A + 2,7,10,13,16-docosapentenoylcoa => h + Nicotinamide adenine dinucleotide - reduced + Acetyl-CoA + 5,8,11,14-eicosatetraenoylcoa
- VMH FAOXC225C204x: Nicotinamide adenine dinucleotide + Coenzyme A + Water + 2,7,10,13,16-docosapentenoylcoa => h + Nicotinamide adenine dinucleotide - reduced + Acetyl-CoA + 5,8,11,14-eicosatetraenoylcoa
